Pathway figure: Hepatic gluconeogenesis is modulated by histone deacetylases (HDACs)
Paper: Unraveling the Regulation of Hepatic Gluconeogenesis. Xueping Zhang, et al. Front Endocrinol (Lausanne). 2018;9:802. PMC6353800, Figure 4
Text mining of the figure suggests these Homo sapiens genes: GCGR, HDAC6, CRTC2, HDAC3, FOXO1, HNF4A, RORA

Caption: Hepatic gluconeogenesis is modulated by histone deacetylases (HDACs). In fasting state, increased glucagon/cAMP/PKA signaling pathway induces class IIa HDACs dephosphorylation and nuclear translocation. In nucleus, they recruit class I HDAC3 and form a complex that promotes deacetylation and activation of FoxO1. Class IIb HDAC6 promotes glucocorticoid deacetylation and nuclear translocation. Class III HDACs SIRT1 mediates deacetylation and activation FoxO1 and PGC-1α. During prolonged starvation, Sirt1 can repress glucagon-induced gluconeogenesis through deacetylation and subsequent ubiquitin-dependent degradation of CRTC2.
